EphrinB-EPHB pathway

Organism: Homo sapiens
Source: NCI-Nature Pathway Interaction Database ephrinb_ephbpathway

Steps (the source gives no order):

Step 1.
Inputs: EPHB3
Location: integral to membrane

Step 2.
Inputs: EPHB1
Location: integral to membrane

Step 3.
Inputs: EphB2
Location: integral to membrane

Step 4.
Inputs: Ephrin B1 (EFNB1)
Location: integral to membrane

Step 5.
Inputs: Ephrin B2 (EFNB2)
Location: integral to membrane

Step 6.
Inputs: EPHB4
Location: integral to membrane

Members (6): EFNB1, EFNB2, EPHB1, EPHB2, EPHB3, EPHB4